# Cytosol;Mid piece;Nucleoplasm;Principal piece
Organism: Homo sapiens
Source: HPA subcellular, main location

Members (2):
1. DYNLL1, DYNLL2